Organism: Homo sapiens

Regulation collected from pathway and interaction resources:
1. ATM (Serine-protein kinase ATM) acts on [this gene product] [SPIKE; PMID 17525332]
2. Signalling regulators without a cited paper, each activates [this gene product]: CDKL5 [Wang]
3. AR (Androgen receptor) regulates transcription of [this gene product] [HTRIdb; PMID 20610535]
4. E2F4 (Transcription factor E2F4) regulates transcription of [this gene product] [HTRIdb; PMID 17531812]
5. FOXP3 (Forkhead box protein P3) regulates transcription of [this gene product] [HTRIdb; PMID 20554955]
6. NEUROG2 (Neurogenin-2) induces transcription of [this gene product] [Pavlidis2021; PMID 23395638]
7. hsa-miR-155-5p targets the mRNA of [this gene product] [miRTarBase; PMID 33357126]
8. hsa-miR-338 targets the mRNA of [this gene product] [miRTarBase; PMID 18684991]
9. Binding partners, no direction known: CTBP1 [HINT, IntAct; PMID 33961781, 36414381, 24722188]; CTBP2 [BioGRID, HINT, HuRI, IntAct; PMID 35800763, 33961781, 36414381, 25416956, 32296183]; DNMT3A [HINT, HPRD; PMID 11350943, 15616584]; PAK1 [SPIKE; PMID 20936779]

Intercellular roles and location: intracellular

Target: ZBTB18
Identifier: Q99592
Protein name: Zinc finger and BTB domain-containing protein 18